Pathway: fatty acid biosynthesis
Organism: Herminiimonas arsenicoxydans

Class: Lipid metabolism

Member: Acyl carrier protein, gene acpP (HEAR2074), UniProt A4G6S9
  Location: Cytoplasm
  Function: Carrier of the growing fatty acid chain in fatty acid biosynthesis.
  Evidence for the pathway: by sequence model
Member: Beta-ketoacyl-[acyl-carrier-protein] synthase III, gene fabH (HEAR2077), UniProt A4G6T2, EC 2.3.1.180
  malonyl-[ACP] + acetyl-CoA + H(+) = 3-oxobutanoyl-[ACP] + CO2 + CoA [RHEA:12080]
  Location: Cytoplasm
  Function: Catalyzes the condensation reaction of fatty acid synthesis by the addition to an acyl acceptor of two carbons from malonyl-ACP. Catalyzes the first condensation reaction which initiates fatty acid synthesis and may therefore play a role in governing the total rate of fatty acid production. Possesses both acetoacetyl-ACP synthase and acetyl transacylase activities. Its substrate specificity determines the biosynthesis of branched-chain and/or straight-chain of fatty acids.
  Evidence for the pathway: by sequence model
